EC 2.4.2.18: anthranilate phosphoribosyltransferase (BRENDA) (part 2 of 3)
Reaction: N-(5-phospho-D-ribosyl)-anthranilate + diphosphate = anthranilate + 5-phospho-alpha-D-ribose 1-diphosphate

Protein in Salmonella enterica subsp. enterica serovar Typhimurium: strains: trp+, TAX6trpR782, trpA703trpR782 and trpAB1653trpR782 [Grieshaber 1978]; studied in [Henderson 1970, Grieshaber 1974, Marcus 1972]
Natural substrates and products in Salmonella enterica subsp. enterica serovar Typhimurium: anthranilate + 5-phospho-alpha-D-ribose 1-diphosphate -> N-(5-phospho-D-ribosyl)-anthranilate + diphosphate (enzyme of tryptophan biosynthesis) [Grieshaber 1978, Henderson 1970, Marcus 1972]; anthranilate + 5-phospho-alpha-D-ribose 1-diphosphate; comment, then products: enzyme of tryptophan biosynthesis N-(5-phospho-D-ribosyl)-anthranilate + diphosphate [Grieshaber 1974]
Substrates and products in Salmonella enterica subsp. enterica serovar Typhimurium: anthranilate + 5-phospho-alpha-D-ribose 1-diphosphate -> N-(5-phospho-D-ribosyl)-anthranilate + diphosphate [Grieshaber 1978, Henderson 1970, Grieshaber 1974, Marcus 1972]; anthranilate + 5-phospho-alpha-D-ribose 1-diphosphate enzyme of tryptophan biosynthesis; products: N-(5-phospho-D-ribosyl)-anthranilate + diphosphate [Grieshaber 1974]
Metals and ions in Salmonella enterica subsp. enterica serovar Typhimurium: Mg2+ (required) [Grieshaber 1978]
Inhibitors (-) in Salmonella enterica subsp. enterica serovar Typhimurium: L-tryptophan [Grieshaber 1978]; N-(5-phospho-D-ribosyl)-anthranilate [Grieshaber 1978]; Sodium diphosphate [Grieshaber 1978]
KM in Salmonella enterica subsp. enterica serovar Typhimurium: 0.003 mM for anthranilate (TAX6trpR782) [Grieshaber 1978]; 0.004 mM for anthranilate (trpAB1653trpR782) [Grieshaber 1978]; 0.013 mM for 5-phospho-alpha-D-ribose 1-diphosphate (TAX6trpR782) [Grieshaber 1978]; 0.06 mM for 5-phospho-alpha-D-ribose 1-diphosphate (trpAB1653trpR782) [Grieshaber 1978]
kcat in Salmonella enterica subsp. enterica serovar Typhimurium: 4.1 s-1 for anthranilate (cosubstrate: 5-phospho-alpha-D-ribose 1-diphosphate) [Henderson 1970]
Specific activity in Salmonella enterica subsp. enterica serovar Typhimurium: 0.5 µmol/min/mg (strain TAX6trpR782 and trpAB165trpR782) [Grieshaber 1978]; 2.7 µmol/min/mg (strain trpA703trpR782) [Grieshaber 1978]; 3.2 µmol/min/mg (strain trp+) [Grieshaber 1978]; 17.6 µmol/min/mg (strain trpAB1653) [Grieshaber 1978]; 1.54 µmol/min/mg [Marcus 1972]; 1540 µmol/min/mg [Marcus 1972]
Subunits in Salmonella enterica subsp. enterica serovar Typhimurium: x * 72000, strain trpAB1653trpR782, SDS-PAGE [Grieshaber 1978]; enzyme complex is a tetramer composed of 2 molecules each of component II and II [Grieshaber 1978]; enzyme exists in both monomeric and dimeric forms, SDS-PAGE [Marcus 1972]; in some organisms, this enzyme is part of a multifunctional protein together with one or more other components of the system for biosynthesis of tryptophan: EC 4.1.1.48, EC 4.1.3.27, EC 4.2.1.20, EC 5.3.1.24 [Marcus 1972]; anthranilate synthase-phosphoribosylanthranilate transferase complex exists in Citrobacter species in all other bacteria examined phosphoribosylanthranilate transferase and anthranilate synthase are separate enzyme molecules [Marcus 1972]
Molecular weight in Salmonella enterica subsp. enterica serovar Typhimurium: 72000 Da (x * 72000, strain trpAB1653trpR782, SDS-PAGE) [Grieshaber 1978]; 220000 Da (and larger than 1000000, strain trpAB1653trpR782, gel filtration) [Grieshaber 1978]; 320000 Da (strain TAX6trpR782, gel filtration) [Grieshaber 1978]; 70000 Da (and 150000, disc gel electrophoresis) [Marcus 1972]; 150000 Da (and 70000, disc gel electrophoresis) [Marcus 1972]
pH optimum in Salmonella enterica subsp. enterica serovar Typhimurium: 6.9 [Grieshaber 1978]; 7 (assay at) [Grieshaber 1978]
Thermal stability in Salmonella enterica subsp. enterica serovar Typhimurium: 46 °C (half-life: strain TAX6trpR782: 1.5 min, strain trpAB1653trpR782: 5 min) [Grieshaber 1978]
Purification in Salmonella enterica subsp. enterica serovar Typhimurium: enzyme complex, homogeneity [Grieshaber 1978]; unaggregated form [Marcus 1972]
Names used in Salmonella enterica subsp. enterica serovar Typhimurium: in some organisms, this enzyme is part of a multifunctional protein together with one or more other components of the system for biosynthesis of tryptophan (EC 4.1.1.48, EC 4.1.3.27, EC 4.2.1.20, EC 5.3.1.24) [Marcus 1972]
kcat (1/s) in Salmonella enterica subsp. enterica serovar Typhimurium: 4.1 anthranilate cosubstrate: 5-phospho-alpha-D-ribose 1-diphosphate [Grieshaber 1974]

Protein in Mycobacterium tuberculosis: trpD (P9WFX5) [Cookson 2014, Castell 2013, Cookson 2015]; trpD (A5U4M0) [Evans 2017]
Natural substrates and products in Mycobacterium tuberculosis: N-(5-phospho-D-ribosyl)-anthranilate + diphosphate -> anthranilate + 5-phospho-alpha-D-ribose 1-diphosphate [Cookson 2014, Cookson 2015]; anthranilate + 5-phospho-alpha-D-ribose 1-diphosphate -> N-(5-phospho-D-ribosyl)-anthranilate + diphosphate [Castell 2013]; anthranilate + 5-phospho-alpha-D-ribose 1-diphosphate <=> N-(5-phospho-D-ribosyl)-anthranilate + diphosphate [Evans 2017]; N-(5-phospho-D-ribosyl)-anthranilate + diphosphate <=> anthranilate + 5-phospho-alpha-D-ribose 1-diphosphate [Evans 2017]
Substrates and products in Mycobacterium tuberculosis: 2-amino-2-pentenoate + 5-phospho-alpha-D-ribose 1-diphosphate -> N-(5-phospho-D-ribosyl)-2-amino-2-pentenoate + diphosphate (good substrate) [Castell 2013]; 2-aminoacrylate + 5-phospho-alpha-D-ribose 1-diphosphate -> N-(5-phospho-D-ribosyl)-2-aminoacrylate + diphosphate [Castell 2013]; 2-aminocrotonate + 5-phospho-alpha-D-ribose 1-diphosphate -> N-(5-phospho-D-ribosyl)-2-aminocrotonate + diphosphate (good substrate) [Castell 2013]; no activity with 2-aminobutyrate [Castell 2013]
Metals and ions in Mycobacterium tuberculosis: Mg2+ (dependent on) [Cookson 2014, Cookson 2015]
Inhibitors (-) in Mycobacterium tuberculosis: anthranilate (substrate inhibition) [Cookson 2014, Cookson 2015]; 2-(2-carboxyphenylamino)-5-(3-phosphonopropoxy)benzoic acid [Evans 2017]; 2-(2-carboxyphenylamino)-5-(4-phosphonobutoxy)benzoic acid [Evans 2017]; 2-(2-carboxyphenylamino)-5-(5-phosphonopentyloxy)benzoic acid [Evans 2017]
Function in Mycobacterium tuberculosis: physiological function (the enzyme is essential for the virulence of Mycobacterium tuberculosis) [Cookson 2014]
Variants in Mycobacterium tuberculosis: D282A (inactive) [Castell 2013]; G308L (inactive) [Castell 2013]; H307A (inactive) [Castell 2013]; N309A (inactive) [Castell 2013]; T279A (inactive) [Castell 2013]; R193L (inactive) [Cookson 2015]
Crystal structure in Mycobacterium tuberculosis: mutant enzymes N138A, P180A, R193L, R193A, R194A, and G107P, hanging drop vapor diffusion method, using [Cookson 2015]; in complex with inhibitors, hanging drop vapor diffusion method, using 0.2 M imidazole. malate, pH 7.0, 15% (w/v) PEG 4000 [Evans 2017]
Cloning in Mycobacterium tuberculosis: expressed in Escherichia coli [Castell 2013]
Purification in Mycobacterium tuberculosis: Ni-NTA column chromatography [Castell 2013]
Names used in Mycobacterium tuberculosis: AnPRT [Cookson 2014, Cookson 2015, Evans 2017]; anthranilate phosphoribosyl transferase [Castell 2013]; TrpD [Castell 2013]

Protein in Salmonella enterica: studied in [Ramos 2003, Browne 2006, Lambrecht 2013]
Natural substrates and products in Salmonella enterica: anthranilate + 5-phospho-alpha-D-ribose 1-diphosphate -> N-(5-phospho-D-ribosyl)-anthranilate + diphosphate (generation of phosphoribosyl amine from 5-phospho-alpha-D-ribose 1-diphosphate is a step in thiamine biosynthesis) [Ramos 2003]; connections between purine, thiamine, and tryptophan biosynthetic pathways, overview, the enzyme complex can substitute for PurF in formation of phosphoribosyl amine in vivo [Ramos 2003]; anthranilate + 5-phospho-alpha-D-ribose 1-diphosphate -> N-(5-phospho-D-ribosyl)-anthranilate + diphosphate (the tryptophan biosynthetic enzyme complex anthranilate synthase-phosphoribosyltransferase, composed of the TrpD and TrpE proteins, is essential for phosphoribosyl amine formation in strains lacking both yjgF and purF) [Browne 2006]
Substrates and products in Salmonella enterica: ammonia + 5-phospho-alpha-D-ribose 1-diphosphate -> phosphoribosyl amine + diphosphate (anthranilate synthase-phosphoribosyl transferase complex subunit TrpD in vitro) [Ramos 2003]; anthranilate + 5-phospho-alpha-D-ribose 1-diphosphate -> N-(5-phospho-D-ribosyl)-anthranilate + diphosphate (reaction is catalyzed by the TrpD subunit of the anthranilate synthase-phosphoribosyl transferase complex) [Ramos 2003]; 2-aminocrotonate + 5-phospho-alpha-D-ribose 1-diphosphate -> N-(5-phospho-D-ribosyl)-2-aminocrotonate + diphosphate reaction product predicted to be a phosphoribosyl-enamine adduct, which breaks down directly into phosphoribosyl amine and 2-ketobutyrate (a reaction mediated by TrpD or non-enzymatic), or which breaks down non-enzymatically into ribose 5'-phosphate, 2-ketobutyrate and NH3. Ribose 5'-phosphate and NH3 combine non-enzymatically to form phosphoribosyl amine [Lambrecht 2013]; anthranilate + 5-phospho-alpha-D-ribose 1-diphosphate also 4- and 5-carbon enamines (2-aminocrotonate, 2-amino-2-pentenoate, also 2-aminoacrylate) serve as substrates, 2-aminobutyrate is not used as substrate; products: N-(5-phospho-D-ribosyl)-anthranilate + diphosphate [Lambrecht 2013]
Metals and ions in Salmonella enterica: Mg2+ [Ramos 2003]
Function in Salmonella enterica: physiological function tryptophan biosynthetic pathway [Lambrecht 2013]
Variants in Salmonella enterica: P362L (mutation in enzyme complex subunit TrpD, increased activity compared to the wild-type enzyme) [Ramos 2003]; D282A mutant enzyme does not generate sufficient phosphoribosyl amine to allow growth in the absence of thiamine, mutant enzyme does synthesize sufficient tryptophan to allow growth (in vivo analysis using the Salmonella enterica strain DM9813 (purF gnd ridA trpD, auxotrophic requirement for purines, thiamine and tryptophan)) Salmonella enterica [Lambrecht 2013]; G308L mutant enzyme does not generate sufficient phosphoribosyl amine to allow growth in the absence of thiamine, mutant enzyme does synthesize sufficient tryptophan to allow growth (in vivo analysis using the Salmonella enterica strain DM9813 (purF gnd ridA trpD, auxotrophic requirement for purines, thiamine and tryptophan)) Salmonella enterica [Lambrecht 2013]; H307A mutant enzyme does not generate sufficient phosphoribosyl amine to allow growth in the absence of thiamine, mutant enzyme does synthesize sufficient tryptophan to allow growth (in vivo analysis using the Salmonella enterica strain DM9813 (purF gnd ridA trpD, auxotrophic requirement for purines, thiamine and tryptophan)) Salmonella enterica [Lambrecht 2013]; K306A mutant enzyme does not generate sufficient phosphoribosyl amine to allow growth in the absence of thiamine (in vivo analysis using the Salmonella enterica strain DM9813 (purF gnd ridA trpD, auxotrophic requirement for purines, thiamine and tryptophan)) Salmonella enterica [Lambrecht 2013]; N309A mutant enzyme does not generate sufficient phosphoribosyl amine to allow growth in the absence of thiamine, mutant enzyme does synthesize sufficient tryptophan to allow growth (in vivo analysis using the Salmonella enterica strain DM9813 (purF gnd ridA trpD, auxotrophic requirement for purines, thiamine and tryptophan)) Salmonella enterica [Lambrecht 2013]; R364A mutant enzyme does not generate sufficient phosphoribosyl amine to allow growth in the absence of thiamine (in vivo analysis using the Salmonella enterica strain DM9813 (purF gnd ridA trpD, auxotrophic requirement for purines, thiamine and tryptophan)) Salmonella enterica [Lambrecht 2013]; T279A mutant enzyme does not generate sufficient phosphoribosyl amine to allow growth in the absence of thiamine, mutant enzyme does synthesize sufficient tryptophan to allow growth (in vivo analysis using the Salmonella enterica strain DM9813 (purF gnd ridA trpD, auxotrophic requirement for purines, thiamine and tryptophan)) Salmonella enterica [Lambrecht 2013]
pH optimum in Salmonella enterica: 7.6 (assay at, formation of N-(5-phospho-D-ribosyl)-anthranilate) [Ramos 2003]
Cloning in Salmonella enterica: His-tagged protein expressed in Escherichia coli [Lambrecht 2013]
Purification in Salmonella enterica: immobilized metal ion affinity chromatography (Ni2+) [Lambrecht 2013]
Names used in Salmonella enterica: anthranilate phosphoribosyl transferase [Ramos 2003]; enzyme is component II of the anthranilate synthase-phosphoribosyl transferase complex [Ramos 2003]; anthranilate phosphoribosyl transferase bifunctional enzyme EC 4.1.3.27, 2.4.2.18 [Lambrecht 2013]; Trp D [Lambrecht 2013]

Protein in Thermococcus kodakarensis: trpD (Q9YGB4) [Perveen 2017]
Natural substrates and products in Thermococcus kodakarensis: anthranilate + 5-phospho-alpha-D-ribose 1-diphosphate -> N-(5-phospho-D-ribosyl)-anthranilate + diphosphate [Perveen 2017]
Metals and ions in Thermococcus kodakarensis: Ca2+ (activates) [Perveen 2017]; Cu2+ (slightly activates) [Perveen 2017]; Mg2+ (activates at 0.2 mM) [Perveen 2017]; not influenced by Ni2+ [Perveen 2017]; Zn2+ (the enzyme shows highest activity with 0.1 mM Zn2+. The enzyme contains a total of 6 Zn2+ ions in the dimer) [Perveen 2017]
Inhibitors (-) in Thermococcus kodakarensis: anthranilate (substrate inhibition. Concentrations above 0.004 mM result in reduced enzymatic activity) [Perveen 2017]; Co2+ [Perveen 2017]; Mg2+ (concentrations higher than 0.2 mM Mg2+ inhibit the enzyme activity (about 85% residual activity at 0.25 mM, about 70% residual activity at 0.5 mM, about 60% residual activity at 1.0 mM)) [Perveen 2017]; Mn2+ [Perveen 2017]; Zn2+ (concentrations higher than 0.1 mM Zn2+ inhibit the enzyme activity (about 80% residual activity at 0.3 mM, about 65% residual activity at 0.5 mM, about 20% residual activity at 1.0 mM)) [Perveen 2017]
KM in Thermococcus kodakarensis: 0.0022 mM for anthranilate (at pH 8.5 and 55°C) [Perveen 2017]; 0.25 mM for 5-phospho-alpha-D-ribose 1-diphosphate (at pH 8.5 and 55°C) [Perveen 2017]
Specific activity in Thermococcus kodakarensis: 1580 µmol/min/mg (at pH 8.5 and 55°C) [Perveen 2017]
Subunits in Thermococcus kodakarensis: homodimer (2 * 36000, SDS-PAGE) [Perveen 2017]; homodimer (2 * 34347, calculated from amino acid sequence) [Perveen 2017]
Molecular weight in Thermococcus kodakarensis: 70000 Da (gel filtration) [Perveen 2017]
pH optimum in Thermococcus kodakarensis: 8.5-9 [Perveen 2017]
Temperature optimum in Thermococcus kodakarensis: 55 °C [Perveen 2017]
pI in Thermococcus kodakarensis: 4.9 (calculated from amino acid sequence) [Perveen 2017]
Crystal structure in Thermococcus kodakarensis: free enzyme and in the presence of Zn2+, hanging drop vapor diffusion method, using 0.2 M sodium acetate (pH 7.5), 20% (w/v) PEG 3350 [Perveen 2017]
Cloning in Thermococcus kodakarensis: expressed in Escherichia coli BL21 CodonPlus (DE3)-RIL cells [Perveen 2017]
Purification in Thermococcus kodakarensis: anion exchange QFF column chromatography, Resource Q column chromatography and Superdex 75 gel filtration [Perveen 2017]
Names used in Thermococcus kodakarensis: TrpD [Perveen 2017]

Protein in Ogataea henricii: studied in [Kane 1970, Bode 1978]
Reaction and mechanism in Ogataea henricii: N-(5-phospho-D-ribosyl)-anthranilate + diphosphate = anthranilate + 5-phospho-alpha-D-ribose 1-diphosphate (reaction mechanism) [Bode 1978]
Natural substrates and products in Ogataea henricii: anthranilate + 5-phospho-alpha-D-ribose 1-diphosphate -> N-(5-phospho-D-ribosyl)-anthranilate + diphosphate (enzyme of tryptophan biosynthesis) [Kane 1970, Bode 1978]
Substrates and products in Ogataea henricii: anthranilate + 5-phospho-alpha-D-ribose 1-diphosphate -> N-(5-phospho-D-ribosyl)-anthranilate + diphosphate [Kane 1970, Bode 1978]
Metals and ions in Ogataea henricii: Mg2+ (activates) [Bode 1978]; Mg2+ (Km: 0.056 mM) [Bode 1978]
Inhibitors (-) in Ogataea henricii: 3-Hydroxyanthranilate (competitive) [Bode 1978]; anthranilate (substrate inhibition above 0.008 mM) [Bode 1978]
Ki in Ogataea henricii: 0.012 mM for 3-Hydroxyanthranilate [Bode 1978]; 0.03 mM for anthranilate [Bode 1978]
KM in Ogataea henricii: 0.0046 mM for anthranilate [Bode 1978]; 0.88 mM for 5-phospho-alpha-D-ribose 1-diphosphate [Bode 1978]
kcat in Ogataea henricii: 0.34 s-1 for anthranilate (cosubstrate: 5-phospho-alpha-D-ribose 1-diphosphate) [Kane 1970]
Specific activity in Ogataea henricii: 0.4 µmol/min/mg [Bode 1978]
Subunits in Ogataea henricii: no aggregation with other enzymes [Bode 1978]
Molecular weight in Ogataea henricii: 70000 Da (gel filtration) [Bode 1978]
pH optimum in Ogataea henricii: 7.4-7.7 [Bode 1978]
Temperature optimum in Ogataea henricii: 37 °C (assay at) [Bode 1978]
Storage in Ogataea henricii: -25°C, 500 mM Tris-HCl, pH 7.5, 2 mM EDTA, 2 mM MgCl2, 5% loss of activity after 2 weeks [Bode 1978]

Protein in Saccharomyces cerevisiae: studied in [Hommel 1989]
Natural substrates and products in Saccharomyces cerevisiae: anthranilate + 5-phospho-alpha-D-ribose 1-diphosphate -> N-(5-phospho-D-ribosyl)-anthranilate + diphosphate (enzyme of tryptophan biosynthesis) [Hommel 1989]
Substrates and products in Saccharomyces cerevisiae: anthranilate + 5-phospho-alpha-D-ribose 1-diphosphate -> N-(5-phospho-D-ribosyl)-anthranilate + diphosphate [Hommel 1989]
Metals and ions in Saccharomyces cerevisiae: Mg2+ (dependent on) [Hommel 1989]
KM in Saccharomyces cerevisiae: 0.0016 mM for anthranilate [Hommel 1989]; 0.0224 mM for 5-phospho-alpha-D-ribose 1-diphosphate [Hommel 1989]
kcat in Saccharomyces cerevisiae: 2.9 s-1 for anthranilate (cosubstrate: 5-phospho-alpha-D-ribose 1-diphosphate) [Hommel 1989]
Specific activity in Saccharomyces cerevisiae: 1.58 µmol/min/mg [Hommel 1989]
Subunits in Saccharomyces cerevisiae: dimer (2 * 42000, SDS-PAGE) [Hommel 1989]
Molecular weight in Saccharomyces cerevisiae: 42000 Da (2 * 42000, SDS-PAGE) [Hommel 1989]; 83000 Da (sedimentation equilibrium) [Hommel 1989]
pH optimum in Saccharomyces cerevisiae: 7.5 (assay at) [Hommel 1989]
Temperature optimum in Saccharomyces cerevisiae: 25 °C (assay at) [Hommel 1989]
Thermal stability in Saccharomyces cerevisiae: 4 °C (loss of 10% activity in 24 h) [Hommel 1989]
Storage in Saccharomyces cerevisiae: addition of 10% glycerol at -70°C and then dropping the solution into liquid N2, can be thawed and frozen several times without loss of activity [Hommel 1989]
Purification in Saccharomyces cerevisiae: 95% pure [Hommel 1989]

Protein in Klebsiella aerogenes: studied in [Egan 1972]
Natural substrates and products in Klebsiella aerogenes: anthranilate + 5-phospho-alpha-D-ribose 1-diphosphate -> N-(5-phospho-D-ribosyl)-anthranilate + diphosphate (enzyme of tryptophan biosynthesis) [Egan 1972]
Substrates and products in Klebsiella aerogenes: anthranilate + 5-phospho-alpha-D-ribose 1-diphosphate -> N-(5-phospho-D-ribosyl)-anthranilate + diphosphate [Egan 1972]
Metals and ions in Klebsiella aerogenes: Mg2+ (required) [Egan 1972]
Inhibitors (-) in Klebsiella aerogenes: L-tryptophan (when phosphoribosyltransferase is not an aggregate with anthranilate synthase, it is not subject to tryptophan inhibition, inhibitor site is on the anthranilate synthase component) [Egan 1972]
Specific activity in Klebsiella aerogenes: 734 µmol/min/mg [Egan 1972]
Subunits in Klebsiella aerogenes: in some organisms, this enzyme is part of a multifunctional protein together with one or more other components of the system for biosynthesis of tryptophan: EC 4.1.1.48, EC 4.1.3.27, EC 4.2.1.20, EC 5.3.1.24 [Egan 1972]; anthranilate synthase-phosphoribosylanthranilate transferase complex exists in Citrobacter species in all other bacteria examined phosphoribosylanthranilate transferase and anthranilate synthase are separate enzyme molecules [Egan 1972]
Molecular weight in Klebsiella aerogenes: 90000 Da (tryptophan auxotroph with no anthranilate synthase activity, sucrose density gradient sedimentation) [Egan 1972]; 170000 Da (sucrose density gradient sedimentation, complex with anthranilate synthase activity) [Egan 1972]
Stability in Klebsiella aerogenes: dilution inactivates [Egan 1972]; freezing and thawing inactivates [Egan 1972]
Storage in Klebsiella aerogenes: -15°C, crude extract is stable for 2 years [Egan 1972]; 4°C, 10% loss of activity after 2 months [Egan 1972]
Purification in Klebsiella aerogenes: partial, enzyme complex [Egan 1972]
Names used in Klebsiella aerogenes: in some organisms, this enzyme is part of a multifunctional protein together with one or more other components of the system for biosynthesis of tryptophan (EC 4.1.1.48, EC 4.1.3.27, EC 4.2.1.20, EC 5.3.1.24) [Egan 1972]

Protein in Escherichia coli: anthranilate synthetase complex consisting of 2 separate subunits: component I and II [Ito 1969]; studied in [Gonzalez 1986]; K-12 [Egan 1972]
Natural substrates and products in Escherichia coli: anthranilate + 5-phospho-alpha-D-ribose 1-diphosphate -> N-(5-phospho-D-ribosyl)-anthranilate + diphosphate (enzyme of tryptophan biosynthesis) [Ito 1969, Gonzalez 1986, Egan 1972]
Substrates and products in Escherichia coli: anthranilate + 5-phospho-alpha-D-ribose 1-diphosphate -> N-(5-phospho-D-ribosyl)-anthranilate + diphosphate [Ito 1969, Gonzalez 1986, Egan 1972]
Inhibitors (-) in Escherichia coli: L-tryptophan (transferase activity of component II is only inhibitable by L-tryptophan when the component is in the complex, this inhibition does not appear to depend upon the feedback-sensitive site of complex I) [Ito 1969]; L-tryptophan [Egan 1972]
KM in Escherichia coli: 0.1 mM for 5-phospho-alpha-D-ribose 1-diphosphate (complex) [Ito 1969]; 0.2 mM for 5-phospho-alpha-D-ribose 1-diphosphate (component II) [Ito 1969]
kcat in Escherichia coli: 4.4 s-1 for 5-phospho-alpha-D-ribose 1-diphosphate [Gonzalez 1986]; 4.4 s-1 for anthranilate [Gonzalez 1986]
Subunits in Escherichia coli: anthranilate synthase-phosphoribosylanthranilate transferase complex exists in Citrobacter species in all other bacteria examined phosphoribosylanthranilate transferase and anthranilate synthase are separate enzyme molecules [Egan 1972]

Protein in Coprococcus eutactus: studied in [Schlee 2019]
Natural substrates and products in Coprococcus eutactus: anthranilate + 5-phospho-alpha-D-ribose 1-diphosphate -> N-(5-phospho-D-ribosyl)-anthranilate + diphosphate [Schlee 2019]
Metals and ions in Coprococcus eutactus: Mg2+ (dependent on, 2 mM used in assay conditions) [Schlee 2019]
KM in Coprococcus eutactus: 0.085 mM for 5-phospho-alpha-D-ribose 1-diphosphate (at pH 7.5 and 25°C) [Schlee 2019]
kcat in Coprococcus eutactus: 0.27 s-1 for 5-phospho-alpha-D-ribose 1-diphosphate (at pH 7.5 and 25°C) [Schlee 2019]
Subunits in Coprococcus eutactus: homodimer (2 * 37500, calculated from amino acid sequence) [Schlee 2019]
Molecular weight in Coprococcus eutactus: 75000 Da (calculated from amino acid sequence) [Schlee 2019]
Thermal stability in Coprococcus eutactus: 55.3 °C (melting temperature) [Schlee 2019]
Cloning in Coprococcus eutactus: expressed in Escherichia coli M15 cells [Schlee 2019]
Purification in Coprococcus eutactus: Mono Q column chromatography [Schlee 2019]
Names used in Coprococcus eutactus: AnPRT [Schlee 2019]; TrpD [Schlee 2019]

Protein in Methanococcus voltae: studied in [Schlee 2019]
Natural substrates and products in Methanococcus voltae: anthranilate + 5-phospho-alpha-D-ribose 1-diphosphate -> N-(5-phospho-D-ribosyl)-anthranilate + diphosphate [Schlee 2019]
Metals and ions in Methanococcus voltae: Mg2+ (dependent on, 2 mM used in assay conditions) [Schlee 2019]
KM in Methanococcus voltae: 0.02 mM for 5-phospho-alpha-D-ribose 1-diphosphate (at pH 7.5 and 25°C) [Schlee 2019]
kcat in Methanococcus voltae: 0.00067 s-1 for 5-phospho-alpha-D-ribose 1-diphosphate (at pH 7.5 and 25°C) [Schlee 2019]
Subunits in Methanococcus voltae: homodimer (2 * 41900, calculated from amino acid sequence) [Schlee 2019]
Molecular weight in Methanococcus voltae: 83700 Da (calculated from amino acid sequence) [Schlee 2019]
Thermal stability in Methanococcus voltae: 62.1 °C (melting temperature) [Schlee 2019]
Cloning in Methanococcus voltae: expressed in Escherichia coli M15 cells [Schlee 2019]
Purification in Methanococcus voltae: Mono Q column chromatography [Schlee 2019]
Names used in Methanococcus voltae: AnPRT [Schlee 2019]; TrpD [Schlee 2019]

Protein in Pectobacterium carotovorum: studied in [Largen 1975, Largen 1978, Kim 2002]
Natural substrates and products in Pectobacterium carotovorum: anthranilate + 5-phospho-alpha-D-ribose 1-diphosphate -> N-(5-phospho-D-ribosyl)-anthranilate + diphosphate (enzyme of tryptophan biosynthesis) [Largen 1975, Largen 1978, Kim 2002]
Substrates and products in Pectobacterium carotovorum: anthranilate + 5-phospho-alpha-D-ribose 1-diphosphate -> N-(5-phospho-D-ribosyl)-anthranilate + diphosphate [Largen 1975, Largen 1978, Kim 2002]
Specific activity in Pectobacterium carotovorum: 24.5 µmol/min/mg [Largen 1978]
Subunits in Pectobacterium carotovorum: in some organisms, this enzyme is part of a multifunctional protein together with one or more other components of the system for biosynthesis of tryptophan: EC 4.1.1.48, EC 4.1.3.27, EC 4.2.1.20, EC 5.3.1.24 [Largen 1975]; dimer (2 * 40000, SDS-PAGE) [Largen 1978]; dimer (homodimer, each monomer consists of 2 subdomains alpha and alpha/beta) [Kim 2002]
Molecular weight in Pectobacterium carotovorum: 67000 Da (gel filtration) [Largen 1975, Largen 1978]; 40000 Da (2 * 40000, SDS-PAGE) [Largen 1978]
Crystal structure in Pectobacterium carotovorum: hanging drop vapor diffusion method, complexed with Mn2+ diphosphate [Kim 2002]
Names used in Pectobacterium carotovorum: in some organisms, this enzyme is part of a multifunctional protein together with one or more other components of the system for biosynthesis of tryptophan (EC 4.1.1.48, EC 4.1.3.27, EC 4.2.1.20, EC 5.3.1.24) [Largen 1975]

Protein in Methanocella conradii: studied in [Schlee 2019]
Natural substrates and products in Methanocella conradii: anthranilate + 5-phospho-alpha-D-ribose 1-diphosphate -> N-(5-phospho-D-ribosyl)-anthranilate + diphosphate [Schlee 2019]
Metals and ions in Methanocella conradii: Mg2+ (dependent on, 2 mM used in assay conditions) [Schlee 2019]
KM in Methanocella conradii: 0.0024 mM for 5-phospho-alpha-D-ribose 1-diphosphate (at pH 7.5 and 25°C) [Schlee 2019]
kcat in Methanocella conradii: 0.13 s-1 for 5-phospho-alpha-D-ribose 1-diphosphate (at pH 7.5 and 25°C) [Schlee 2019]
Molecular weight in Methanocella conradii: 78200 Da (calculated from amino acid sequence) [Schlee 2019]
Thermal stability in Methanocella conradii: 68.3 °C (melting temperature) [Schlee 2019]
Cloning in Methanocella conradii: expressed in Escherichia coli M15 cells [Schlee 2019]
Purification in Methanocella conradii: MonoQ column chromatography [Schlee 2019]
Names used in Methanocella conradii: AnPRT [Schlee 2019]; TrpD [Schlee 2019]

References:
[Largen 1975] Largen, M.; Belser, W.L. Tryptophan biosynthetic pathway in the Enterobacteriaceae: some physical properties of the enzymes (1975), J. Bacteriol., 121, 239-249.
[Ito 1969] Ito, J.; Yanofsky, C. Anthranilate synthetase, an enzyme specified by the tryptophan operon of Escherichia coli: Comparative studies on the complex and the subunits (1969), J. Bacteriol., 97, 734-742.
[Grieshaber 1978] Grieshaber, M. On the evolution of a oligocephalic enzyme. Glutamine-chorismate-amidotransferase-free anthranilate phosphoribosyltransferases from mutant strains of Salmonella typhimurium (1978), Z. Naturforsch. C, 33c, 235-244.
[Hommel 1989] Hommel, U.; Lustig, A.; Kirschner, K. Purification and characterization of yeast anthranilate phosphoribosyltransferase (1989), Eur. J. Biochem., 180, 33-40.
[Gonzalez 1986] Gonzalez, J.E.; Sommerville, R.L. The anthranilate aggregate of Escherichia coli: kinetics of inhibition by tryptophan of phosphoribosyltransferase (1986), Biochem. Cell Biol., 64, 681-691.
[Kane 1970] Kane, J.F.; Jensen, R.A. Metabolic interlock. The influence of histidine on tryptophan biosynthesis in Bacillus subtilis (1970), J. Biol. Chem., 245, 2384-2390.
[Bode 1978] Bode, R.; Birnbaum, D. Enzymes of the aromatic amino acid biosynthesis in Hansenula henricii: anthranilate phosphoribosylpyrophosphate-phosphoribosyltransferase (E.C.2.4.2.18) (1978), Z. Allg. Mikrobiol., 18, 559-566.
[Henderson 1970] Henderson, E.J.; Zalkin, H.; Hwang, L.H. The anthranilate synthetase-anthranilate 5-phosphoribosylpyrophosphate phosphoribosyltransferase aggregate. Catalytic and regulatory properties of aggregated and unaggregated forms of anthranilate 5-phosphoribosylpyrophosphate phosphoribosyltransferase (1970), J. Biol. Chem., 245, 1424-1431.
[Grieshaber 1974] Grieshaber, M.; Bauerle, R. Monomeric and dimeric forms of component II of the anthranilate synthetase-anthranilate 5-phosphoribosylpyrophosphate phosphoribosyltransferase complex of Salmonella typhimurium. Implications concerning the mode of assembly of the complex (1974), Biochemistry, 13, 373-383.
[Egan 1972] Egan, A.F.; Gibson, F. Anthranilate synthase-anthranilate 5-phosphoribosyl 1-pyrophosphate phosphoribosyltransferase from Aerobacter aerogenes (1972), Biochem. J., 130, 847-859.
[Marcus 1972] Marcus, S.L.; Balbinder, E. Purification of anthranilate 5-phosphoribosylpyrophosphate phosphoribosyltransferase from Salmonella typhimurium using affinity chromatography: resolution of monomeric and dimeric forms (1972), Biochem. Biophys. Res. Commun., 47, 438-444.
[Largen 1978] Largen, M.; Mills, S.E.; Rowe, J.; Yanofsky, C. Purification and properties of a third form of anthranilate-5-phosphoribosylpyrophosphate phosphoribosyltransferase from the Enterobacteriaceae (1978), J. Biol. Chem., 253, 409-412.
[Kim 2002] Kim, C.; Xuong, N.H.; Edwards, S.; Madhusudan; Yee, M.C.; Spraggon, G.; Mills, S.E. The crystal structure of anthranilate phosphoribosyltransferase from the enterobacterium Pectobacterium carotovorum (2002), FEBS Lett., 523, 239-246.
[Ramos 2003] Ramos, I.; Downs, D.M. Anthranilate synthase can generate sufficient phosphoribosyl amine for thiamine synthesis in Salmonella enterica (2003), J. Bacteriol., 185, 5125-5132.
[Browne 2006] Browne, B.A.; Ramos, A.I.; Downs, D.M. PurF-independent phosphoribosyl amine formation in yjgF mutants of Salmonella enterica utilizes the tryptophan biosynthetic enzyme complex anthranilate synthase-phosphoribosyltransferase (2006), J. Bacteriol., 188, 6786-6792.
[Lambrecht 2013] Lambrecht, J.A.; Downs, D.M. Anthranilate phosphoribosyl transferase (TrpD) generates phosphoribosylamine for thiamine synthesis from enamines and phosphoribosyl pyrophosphate (2013), ACS Chem. Biol., 8, 242-248.
[Cookson 2014] Cookson, T.V.; Castell, A.; Bulloch, E.M.; Evans, G.L.; Short, F.L.; Baker, E.N.; Lott, J.S.; Parker, E.J. Alternative substrates reveal catalytic cycle and key binding events in the reaction catalysed by anthranilate phosphoribosyltransferase from Mycobacterium tuberculosis (2014), Biochem. J., 461, 87-98.
[Castell 2013] Castell, A.; Short, F.L.; Evans, G.L.; Cookson, T.V.; Bulloch, E.M.; Joseph, D.D.; Lee, C.E.; Parker, E.J.; Baker, E.N.; Lott, J.S. The substrate capture mechanism of Mycobacterium tuberculosis anthranilate phosphoribosyltransferase provides a mode for inhibition (2013), Biochemistry, 52, 1776-1787.
[Cookson 2015] Cookson, T.V.; Evans, G.L.; Castell, A.; Baker, E.N.; Lott, J.S.; Parker, E.J. Structures of Mycobacterium tuberculosis anthranilate phosphoribosyltransferase variants reveal the conformational changes that facilitate delivery of the substrate to the active site (2015), Biochemistry, 54, 6082-6092.
[Evans 2017] Evans, G.L.; Furkert, D.P.; Abermil, N.; Kundu, P.; de Lange, K.M.; Parker, E.J.; Brimble, M.A.; Baker, E.N.; Lott, J.S. Datasets, processing and refinement details for Mtb-AnPRT inhibitor structures with various space groups (2017), Data Brief, 15, 1019-1029 .
[Perveen 2017] Perveen, S.; Rashid, N.; Tang, X.F.; Imanaka, T.; Papageorgiou, A.C. Anthranilate phosphoribosyltransferase from the hyperthermophilic archaeon Thermococcus kodakarensis shows maximum activity with zinc and forms a unique dimeric structure (2017), FEBS Open Bio, 7, 1217-1230 .
[Schlee 2019] Schlee, S.; Straub, K.; Schwab, T.; Kinateder, T.; Merkl, R.; Sterner, R. Prediction of quaternary structure by analysis of hot spot residues in protein-protein interfaces the case of anthranilate phosphoribosyltransferases (2019), Proteins, 87, 815-825 .